Participants:
- a neolactoside nLc4Cer(d18:1(4E)) [β-D-galactosyl-(1→4)-N-acetyl-β-D-glucosaminyl-(1→3)-β-D-galactosyl-(1→4)-β-D-glucosylceramide]: CHEBI:17006; formula C45H79N2O23R, charge 0; SMILES [1*]C(=O)N[C@@H](CO[C@@H]1O[C@H](CO)[C@@H](O[C@@H]2O[C@H](CO)[C@H](O)[C@H](O[C@@H]3O[C@H](CO)[C@@H](O[C@@H]4O[C@H](CO)[C@H](O)[C@H](O)[C@H]4O)[C@H](O)[C@H]3NC(C)=O)[C@H]2O)[C@H](O)[C@H]1O)[C@H](O)/C=C/CCCCCCCCCCCCC
- UDP-alpha-D-galactose [UDP-α-D-galactose(2−)]: CHEBI:66914; formula C15H22N2O17P2, charge -2; SMILES O=c1ccn([C@@H]2O[C@H](COP(=O)([O-])OP(=O)([O-])O[C@H]3O[C@H](CO)[C@H](O)[C@H](O)[C@H]3O)[C@@H](O)[C@H]2O)c(=O)[nH]1
- a neolactoside IV(4)-alpha-Gal-nLc4Cer(d18:1(4E)) [α-D-Gal-(1→4)-β-D-Gal-(1→4)-β-D-GlcNAc-(1→3)-β-D-Gal-(1→4)-β-D-Glc-(1↔1')-Cer]: CHEBI:62572; formula C51H89N2O28R, charge 0; SMILES *C(=O)N[C@@H](CO[C@@H]1O[C@H](CO)[C@@H](O[C@@H]2O[C@H](CO)[C@H](O)[C@H](O[C@@H]3O[C@H](CO)[C@@H](O[C@@H]4O[C@H](CO)[C@H](O[C@H]5O[C@H](CO)[C@H](O)[C@H](O)[C@H]5O)[C@H](O)[C@H]4O)[C@H](O)[C@H]3NC(C)=O)[C@H]2O)[C@H](O)[C@H]1O)[C@H](O)/C=C/CCCCCCCCCCCCC
- UDP [UDP(3−)]: CHEBI:58223; formula C9H11N2O12P2, charge -3; SMILES O=c1ccn([C@@H]2O[C@H](COP(=O)([O-])OP(=O)([O-])[O-])[C@@H](O)[C@H]2O)c(=O)[nH]1
- H(+) [hydron]: CHEBI:15378; formula H, charge 1; SMILES [H+]
Reaction SMILES (left to right): [1*]C(=O)N[C@@H](CO[C@@H]1O[C@H](CO)[C@@H](O[C@@H]2O[C@H](CO)[C@H](O)[C@H](O[C@@H]3O[C@H](CO)[C@@H](O[C@@H]4O[C@H](CO)[C@H](O)[C@H](O)[C@H]4O)[C@H](O)[C@H]3NC(C)=O)[C@H]2O)[C@H](O)[C@H]1O)[C@H](O)/C=C/CCCCCCCCCCCCC.O=C1C=CN([C@@H]2O[C@H](COP(=O)([O-])OP(=O)([O-])O[C@H]3O[C@H](CO)[C@H](O)[C@H](O)[C@H]3O)[C@@H](O)[C@H]2O)C(=O)N1>>*C(=O)N[C@@H](CO[C@@H]1O[C@H](CO)[C@@H](O[C@@H]2O[C@H](CO)[C@H](O)[C@H](O[C@@H]3O[C@H](CO)[C@@H](O[C@@H]4O[C@H](CO)[C@H](O[C@H]5O[C@H](CO)[C@H](O)[C@H](O)[C@H]5O)[C@H](O)[C@H]4O)[C@H](O)[C@H]3NC(C)=O)[C@H]2O)[C@H](O)[C@H]1O)[C@H](O)/C=C/CCCCCCCCCCCCC.O=C1C=CN([C@@H]2O[C@H](COP(=O)([O-])OP(=O)([O-])[O-])[C@@H](O)[C@H]2O)C(=O)N1.[H+]
Status: preliminary, chemically balanced.

Enzymes curated in Swiss-Prot (5 proteins, 5 organisms):
- Gorilla gorilla gorilla (Western lowland gorilla): A4GALT, Lactosylceramide 4-alpha-galactosyltransferase (Q9N290; physiological direction left-to-right; by similarity)
- Homo sapiens (Human): A4GALT, Lactosylceramide 4-alpha-galactosyltransferase (Q9NPC4; physiological direction left-to-right; curator inference; PMID:26773500)
- Mus musculus (Mouse): A4galt, Lactosylceramide 4-alpha-galactosyltransferase (Q67BJ4; physiological direction left-to-right; by similarity)
- Pan troglodytes (Chimpanzee): A4GALT, Lactosylceramide 4-alpha-galactosyltransferase (Q9N291; physiological direction left-to-right; by similarity)
- Rattus norvegicus (Rat): A4galt, Lactosylceramide 4-alpha-galactosyltransferase (Q9JI93; physiological direction left-to-right; by similarity)

These participants make up RHEA:86959: a neolactoside nLc4Cer(d18:1(4E)) + UDP-alpha-D-galactose = a neolactoside IV(4)-alpha-Gal-nLc4Cer(d18:1(4E)) + UDP + H(+)
Comment: Inferred based on RHEA:84923 and d18:1(4E) being the major sphingoid base found in eukaryotic glycosphingolipids.
Specific form of: a neolactoside nLc4Cer + UDP-alpha-D-galactose = a neolactoside IV(4)-alpha-Gal-nLc4Cer + UDP + H(+) (RHEA:84923)
